microRNA: hsa-miR-618
Species: Homo sapiens
Database: miRTarBase
Content: experimentally tested microRNA to target interactions; genes are those of the organism named

Weak evidence from CLASH, PMID 23622248 (1):
FCSK

Weak evidence from HITS-CLIP, PMID 19536157 (3):
- EFHB (EF-hand domain family member B)
- FANCD2 (FA complementation group D2)
- TIMCC (TIM double twin CX3C motif chaperone)

Weak evidence from HITS-CLIP, PMID 23824327 (12):
ABCG8, ASAP2, CTDSPL2, ENAH, MACROD2, MIEF1, NUP214, RSF1, SLC26A9, SPTA1, STAT3, STX4

Weak evidence from HITS-CLIP, PMID 24906430 (1):
MTRNR2L3

Weak evidence from PAR-CLIP, PMID 20371350 (2):
- SOX4 (SRY-box transcription factor 4)
- H3-3B (H3.3 histone B)

Weak evidence from PAR-CLIP, PMID 21572407 (10):
MASTL, NR3C1, PDPK1, PURB, RAB5IF, RAD18, RDH11, RECK, SLC25A46, STRN

Weak evidence from PAR-CLIP, PMID 22012620 (4):
CCR2, ICOSLG, ZNF431, ZNF649

Weak evidence from PAR-CLIP, PMID 22100165 (2):
- KDM5A (lysine demethylase 5A)
- RAB11FIP2 (RAB11 family interacting protein 2)

Weak evidence from PAR-CLIP, PMID 22291592 (2):
- DDR2 (discoidin domain receptor tyrosine kinase 2)
- MAF (MAF bZIP transcription factor)

Weak evidence from PAR-CLIP, PMID 23446348 (3):
- ACSL6 (acyl-CoA synthetase long chain family member 6)
- IFNAR1 (interferon alpha and beta receptor subunit 1)
- ZNF529 (zinc finger protein 529)

Weak evidence from PAR-CLIP, PMID 23592263 (3):
- DVL3 (dishevelled segment polarity protein 3)
- FYTTD1 (forty-two-three domain containing 1)
- ZNF148 (zinc finger protein 148)

Weak evidence from PAR-CLIP, PMID 24398324 (2):
MBD2 TXNIP
